MNXR186596: reaction in the MetaNetX namespace

Reaction: coumarin (MNXM2111) + NADPH (MNXM738702) = NADP(+) (MNXM5)
Not balanced or not checked.
Compounds:
- coumarin (MNXM2111; chebi:28794), C9H6O2, charge 0, SMILES O=C1C=CC2=C(C=CC=C2)O1
- NADPH (MNXM738702; chebi:57783), C21H26N7O17P3, charge -4, SMILES NC(=O)C1=CN([C@@H]2O[C@H](COP(=O)([O-])OP(=O)([O-])OC[C@H]3O[C@@H](N4C=NC5=C4N=CN=C5N)[C@H](OP(=O)([O-])[O-])[C@@H]3O)[C@@H](O)[C@H]2O)C=CC1
- NADP(+) (MNXM5; chebi:58349), C21H25N7O17P3, charge -3, SMILES NC(=O)C1=CC=C[N+]([C@@H]2O[C@H](COP(=O)([O-])OP(=O)([O-])OC[C@H]3O[C@@H](N4C=NC5=C4N=CN=C5N)[C@H](OP(=O)([O-])[O-])[C@@H]3O)[C@@H](O)[C@H]2O)=C1

The same reaction in each source database:
- ModelSEED rxn45944: NADPH + H+ + Rattex = NADP
